MNXR126013: Pregna-4,9(11)-diene-3,20-dione, hydrogen-donor:oxygen oxidoreductase (9-epoxidizing)

Reaction: AH2 (MNXM1102421) + O2 (MNXM735438) + Pregna-4,9(11)-diene-3,20-dione (MNXM735598) = A (MNXM35) + 9,11alpha-epoxypregn-4-ene-3,20-dione (MNXM3888) + H2O (WATER)
Not balanced or not checked.
Compounds:
- AH2 (MNXM1102421; seedM:cpd11610)
- O2 (MNXM735438; chebi:15379), O2, charge 0, SMILES O=O
- Pregna-4,9(11)-diene-3,20-dione (MNXM735598; keggC:C04084), C21H28O2, charge 0, SMILES CC(=O)C1CCC2C3CCC4=CC(=O)CC[C@]4(C)C3=CC[C@]12C
- A (MNXM35; chebi:13193), H4*, charge 0, SMILES [H][*]([H])([H])[H]
- 9,11alpha-epoxypregn-4-ene-3,20-dione (MNXM3888; chebi:17206), C21H28O3, charge 0, SMILES CC(=O)[C@H]1CC[C@H]2[C@@H]3CCC4=CC(=O)CC[C@]4(C)[C@]34O[C@@H]4C[C@]12C
- H2O (WATER; mnx:WATER), H2O, charge 0, SMILES [H]O[H]
EC numbers: 1.14.99.24 (steroid 9alpha-monooxygenase)

The same reaction in each source database:
- ModelSEED rxn06676 (Pregna-4,9(11)-diene-3,20-dione, hydrogen-donor:oxygen oxidoreductase (9-epoxidizing); Pregna-4,9(11)-diene-3,20-dione, hydrogen-donor:oxygen; R04392; oxidoreductase (9-epoxidizing)): O2 + Pregna-4,9(11)-diene-3,20-dione + AH2 = H2O + 9,11alpha-Epoxypregn-4-ene-3,20-dione + A
